Pathway figure: Proposed models of the picornavirus 3A protein antagonizing the RLR signaling pathway by dysregulating RIG-I
Paper: Dysregulation of RIG-I activation by picornavirus 3A protein. Xiangle Zhang, et al. J Virol. 2026 Jun;100(6). PMC13288468, F8
Text mining of the figure suggests these Homo sapiens genes: MAVS, TBK1, IRF3

Caption: Proposed models of the picornavirus 3A protein antagonizing the RLR signaling pathway by dysregulating RIG-I. When picornaviruses infect host cells, its genomic RNA is translated into a single polyprotein that is subsequently cleaved by viral proteases into nonstructural and structural proteins. Among these, the 3A protein contributes to the remodeling of host intracellular membranes to form replication organelles for viral RNA synthesis. At the same time, 3A also acts as an interferon antagonist by dysregulating RIG-I activity and impairing its ability to sense viral RNA, thereby suppressing activation of the host antiviral immune response. Picornaviral 3A employs similar yet distinct mechanisms to dysregulate RIG-I, including direct interaction, downregulation of its expression, and reduction of its ubiquitination
